# O-Alkylglycerone phosphate
KEGG compound C03715
Also called: Alkyl-glycerone 3-phosphate; Dihydroxyacetone phosphate alkyl ether

Properties
  Formula: C3H6O6PR

Reactions
  ATP + O-Alkylglycerone <=> ADP + O-Alkylglycerone phosphate (R03944, EC 2.7.1.84)
  Acylglycerone phosphate + Long-chain alcohol <=> O-Alkylglycerone phosphate + Long-chain acid anion (R04311, EC 2.5.1.26)
  1-Alkyl-sn-glycero-3-phosphate + NADP+ <=> O-Alkylglycerone phosphate + NADPH + H+ (R04360, EC 1.1.1.101)

Pathways
  Ether lipid metabolism (map00565)
  Metabolic pathways (map01100)

Comment
  Generic compound in reaction hierarchy

Cross-references
  PubChem: 6481
